Caption: Signaling pathway of checkpoint control and IR-induced perturbation
Paper: Systems Cancer Biology and the Controlling Mechanisms for the J-Shaped Cancer Dose Response: Towards Relaxing the LNT Hypothesis. In Chio Lou, et al. Dose Response. 2013;11(3):301-318. PMC3748845, F1
Pathway figure: Signaling pathway of checkpoint control and IR-induced perturbation
